Caption: The PI3K/Akt/mTOR signaling pathway regulates autophagy and lipid metabolism, showing complex interactions during Orthoflavivirus infection. Nonstructural proteins from DENV (NS4A), DENV-2 (NS1), JEV (NS1, NS2A), and ZIKV (NS4A, NS4B) modulate distinct points of the PI3K/Akt/mTOR pathway, regulating processes such as autophagy and lipogenesis to support viral replication. The arrows indicate the activation of the signaling pathway. The inhibitor lines indicates the inhibition of the signaling pathway
Paper: Lipids, Tetraspanins, and Exosomes: Cell Factors in Orthoflavivirus Replication and Propagation. Magda L. Benitez-Vega, et al. Viruses. 2025 Oct;17(10). PMC12568061, F1
Pathway figure: PI3K/Akt/mTOR signaling pathway regulates autophagy and lipid metabolism, showing complex interactions during Orthoflavivirus infection
